Glycan: (Glc)2 (GlcA)1 (Man)1 (P)1
KEGG glycan G06469

[Properties]
  Mass: 760.5
  Composition: (Glc)2 (GlcA)1 (Man)1 (P)1

[Cross-references]
  CCSD
  GlyTouCan: G48335OB
  JCGGDB: JCGG-STR028852
